MNXR184037: tyrosine N-monooxygenase

Reaction: CO2 (MNXM13) + (E)-4-hydroxyphenylacetaldehyde oxime (MNXM725973) + 2 Flavin (MNXM729101) + 3 H2O (WATER) = 2 Reduced flavin (MNXM728242) + 2 O2 (MNXM735438) + L-tyrosine (MNXM76)
Not balanced or not checked.
EC numbers: 1.14.14.36 (tyrosine N-monooxygenase)

The same reaction in each source database:
- ModelSEED rxn41411: 2 O2 + L-Tyrosine + 2 Reduced flavin = 3 H2O + CO2 + 2 H+ + (E)-4-Hydroxyphenylacetaldehyde-oxime + 2 Flavin
